Causal integration of multi‐omics data with prior knowledge to generate mechanistic hypotheses
Causal integration of multi‐omics data with prior knowledge to generate mechanistic hypotheses. Aurelien Dugourd, et al. Mol Syst Biol. 2021 Jan;17(1):e9730. PMC7838823, F4

The figure includes the main members of the interferon gamma response pathway, the most enriched cancer hallmark in the full COSMOS network. We also display the metabolic enzymes that were hypothesized to be influenced downstream of this pathway, such as BCAT1 and PNP. The numbered mechanisms are discussed in the main text.

Text mining of the figure suggests these Homo sapiens genes: TF, KMT2A, PNP, AHCY, ADA, ADORA2B, YY1, GNAI1, GGT1, JUN, ESR1, AKT3, NFKBIA, YES1, GLUL, BCAT1, SMAD3, MAPK1, MYC, SRPK2, PRKCD, STAT3, HIF1A, E2F3
Text mining of the figure suggests these Mus musculus genes: Kmt2a, Pnp, Ahcy, Ada, Adora2b, Yy1, Gnai1, Ggt1, Jun, Esr1, Akt3, Nfkbia, Yes1, Glul, Bcat1, Smad3, Mapk1, Myc, Srpk2, Prkcd, Stat3, Hif1a, E2f3
